EC 2.4.1.17: glucuronosyltransferase (BRENDA) (part 5 of 18)

Dean, B.; Chang, S.; Stevens, J.; Thomas, P.E.; King, C. Isolation and characterization of a UDP-glucuronosyltransferase (UGT1A01) cloned from female rhesus monkey (2002), Arch. Biochem. Biophys., 402, 289-295.
Organisms: Macaca mulatta
Protein: rhesus monkey
Substrates and products: 1-naphthol + UDP-glucuronate -> naphth-1-yl-beta-D-glucuronide + UDP; 17alpha-ethynylestradiol + UDP-glucuronate -> UDP + 17alpha-ethynylestradiol 3-O-beta-D-glucuronide; 7-hydroxy-4-(trifluoromethyl)-coumarin + UDPglucuronate -> UDP + 7-hydroxy-4-(trifluoromethyl)-coumarin O-glucuronide; beta-estradiol + UDPglucuronate -> beta-estradiol-3-glucuronide + UDP; bilirubin + UDPglucuronate -> bilirubin monoglucuronoside + bilirubin diglucuronoside + UDP; ethinylestradiol + UDPglucuronate -> UDP + ethinylestradiol-3-glucuronide
KM: 0.028 mM for ethinylestradiol (apparent Km for microsomal preparation); 0.035 mM for beta estradiol (apparent Km for microsomal preparation); 0.04 mM for bilirubin (apparent Km for microsomal preparation); 0.044 mM for 7-hydroxy-4-(trifluoromethyl)-coumarin (apparent Km for microsomal preparation); 0.33 mM for 1-naphthol (apparent Km for microsomal preparation)
Source tissue: liver
Molecular weight: 55000 Da (UGT1A01)
Cloning: rhesus UGT1A1 expressed in HK-293 cells

Mano, N.; Nishimura, K.; Narui, T.; Ikegawa, S.; Goto, J. Characterization of rat liver bile acid acyl glucuronosyltransferase (2002), Steroids, 67, 257-262.
Organisms: Rattus norvegicus
Substrates and products: lithocholic acid + UDPglucuronate -> UDP + ?; five common bile acids testes
Inhibitors (-): lithocholic acid (inhibition at high concentration, other bile acids and bile acids glucuronides also inhibit)

Nakajima, M.; Tanaka, E.; Kobayashi, T.; Ohashi, N.; Kume, T.; Yokoi, T. Imipramine N-glucuronidation in human liver microsomes: biphasic kinetics and characterization of UDP-glucuronosyltransferase isoforms (2002), Drug Metab. Dispos., 30, 636-642.
Organisms: Homo sapiens, Rattus norvegicus
Substrates and products: imipramine + UDPglucuronate -> UDP + ? (only UGP1AY shows activity) [Homo sapiens]
KM: 0.071 mM for imipramine (UGT1A4 expressed on B lymphoblastoid cells) [Homo sapiens]; 0.097 mM for imipramine (high affinity component from liver microsomes) [Homo sapiens]; 0.7 mM for imipramine (low affinity component from liver microsomes) [Homo sapiens]

Yamashiki, N.; Yokota, H.; Sakamoto, M.; Yuasa, A. Presence of phenol UDP-glucuronosyltransferase in bovine alveolar macrophages and bronchial epithelial cells (2002), Toxicology, 176, 221-227.
Organisms: Bos taurus
Substrates and products: 1-naphthol + UDP-glucuronate -> naphth-1-yl-beta-D-glucuronide + UDP
KM: 0.037 mM for 1-naphthol (alveolar macrophages); 0.061 mM for 1-naphthol (liver); 0.092 mM for 1-naphthol (lung)
Localisation: microsome
Source tissue: alveolar macrophage; epithelial cell (bronchial); lung
Molecular weight: 54000 Da (analysis by SDS-PAGE in alveolar macrophage cells and lung)

Kurkela, M.; Garcia-Horsman, J.A.; Luukkanen, L.; Moersky, S.; Taskinen, J.; Baumann, M.; Kostiainen, R.; Hirvonen, J.; Finel, M. Expression and Characterization of Recombinant Human UDP-glucuronosyltransferases (UGTs) (2003), J. Biol. Chem., 278, 3536-3544.
Organisms: Homo sapiens
Substrates and products: 1-naphthol + UDP-glucuronate -> naphth-1-yl-beta-D-glucuronide + UDP; scopoletin + UDPglucuronate -> UDP + scopoletin O-glucuronide
Activators (+): Phospholipids; Triton X-100 (stimulates UGT1A9 activity)
Inhibitors (-): Triton X-100 (inhibition of UGT2B and almost all of the UGT1A isozymes, not inhibit glucuronidation of 1-naphthol nor scopoletin by UGT1A9, inhibition of entacapone glucuronidation tested on isozymes of UGT1A and UGT1B families, only for UGT1A9 showed reversible inhibition)
KM: 0.061 mM for scopoletin (apparent Km for membrane-bound UGT1AB); 0.229 mM for UDP-glucuronic acid (apparent Km for membrane-bound UGT1AB); 0.704 mM for UDP-glucuronic acid (apparent Km for purified UGT1AB); 0.79 mM for scopoletin (apparent Km for purified UGT1AB)
Localisation: endoplasmic reticulum; microsome; nuclear membrane
Source tissue: liver
Subunits: suggested homodimer; all values determined by SDS-PAGE
Cloning: 8 different UGT's expressed in baculovirus-infected cells as His-tagged proteins
Purification: His-tagged UGT1A9 purified by immobilized metal-chelating chromatography

Hakala, K.S.; Suchanova, B.; Luukkanen, L.; Ketola, R.A.; Finel, M.; Kostiainen, R. Rapid simultaneous determination of metabolic clearance of multiple compounds catalyzed in vitro by recombinant human UDP-glucuronosyltransferases (2005), Anal. Biochem., 341, 105-112.
Organisms: Homo sapiens
Protein: UGT1A9 (O60656), UGT2B7 (P16662), UGT1A1 (P22309), UGT1A3 (P35503), UGT2B15 (P54855) (isozyme UGT1A6; UGT1A9 (O60656): isozyme UGT1A9; isozyme UGT1A9; UGT2B7 (P16662): isozyme UGT2B7; isozyme UGT2B7; UGT1A1 (P22309): isozyme UGT1A1; isozyme UGT1A1; UGT1A3 (P35503): isozyme UGT1A3; isozyme UGT1A3; UGT2B15 (P54855): isozyme UGT2B15; isozyme UGT2B15)
Substrates and products: substrate specificity of isozymes, overview; UDP-glucuronate + 17beta-estriol -> UDP + estriol 17-beta-D-glucuronide; UDP-glucuronate + 4-methylumbelliferone -> UDP + 4-methylumbelliferone beta-D-glucuronide; UDP-glucuronate + 8-hydroxyquinoline -> UDP + 8-hydroxyquinoline beta-D-glucuronide; UDP-glucuronate + entacapone -> UDP + entacapone beta-D-glucuronide; UDP-glucuronate + paracetamol -> UDP + paracetamol beta-D-glucuronide; UDP-glucuronate + tolcapone -> UDP + tolcapone beta-D-glucuronide; UDP-glucuronate + umbelliferone -> UDP + umbelliferone beta-D-glucuronide
Metals and ions: Mg2+
KM: kinetics; 0.00048 mM for 8-hydroxyquinoline (isozyme UGT1A9, pH 7.4, 37°C); 0.0065 mM for 8-hydroxyquinoline (isozyme UGT1A6, pH 7.4, 37°C); 0.016 mM for 8-hydroxyquinoline (isozyme UGT2B15, pH 7.4, 37°C); 0.021 mM for entacapone (isozyme UGT1A9, pH 7.4, 37°C); 0.111 mM for umbelliferone (isozyme UGT1A9, pH 7.4, 37°C); 0.115 mM for 4-Methylumbelliferone (isozyme UGT1A1, pH 7.4, 37°C); 0.149 mM for 4-Methylumbelliferone (isozyme UGT2B15, pH 7.4, 37°C); 0.157 mM for 4-Methylumbelliferone (isozyme UGT1A6, pH 7.4, 37°C); 0.18 mM for 4-Methylumbelliferone (isozyme UGT1A9, pH 7.4, 37°C); 0.294 mM for umbelliferone (isozyme UGT1A1, pH 7.4, 37°C); 0.294 mM for entacapone (isozyme UGT1A3, pH 7.4, 37°C); 0.301 mM for 8-hydroxyquinoline (isozyme UGT2B7, pH 7.4, 37°C); 0.335 mM for 4-Methylumbelliferone (isozyme UGT1A3, pH 7.4, 37°C); 0.339 mM for umbelliferone (isozyme UGT2B15, pH 7.4, 37°C); 0.494 mM for 8-hydroxyquinoline (isozyme UGT1A3, pH 7.4, 37°C)
pH optimum: 7.4 (assay at)
Temperature optimum: 37 °C (assay at)
Names used: UDP-glucuronosyltransferase; UGT

Soars, M.G.; Fettes, M.; O'Sullivan, A.C.; Riley, R.J.; Ethell, B.T.; Burchell, B. Cloning and characterisation of the first drug-metabolising canine UDP-glucuronosyltransferase of the 2B subfamily (2003), Biochem. Pharmacol., 65, 1251-1259.
Organisms: Canis lupus familiaris, Homo sapiens
Protein: UGT2B31 (Q6K1J1) [Canis lupus familiaris]
Natural substrates and products: enzyme UGT2B31 plays a crucial role in drug detoxificiation [Canis lupus familiaris]; enzyme UGT2B7 plays a crucial role in drug detoxificiation [Homo sapiens]
Substrates and products: substrate specificity, no substrates are hyodeoxycholic acid, lithocholic acid, diclofenac, furosemide, ibuprofen, valproic acid, codeine, hydromorphone, morphine 6-glucuronide, propofol, ethinylestradiol, and testosterone [Canis lupus familiaris]; substrate specificity, no substrates are lorazepam, lithocholic acid, furosemide, propofol, ethinylestradiol, and testosterone [Homo sapiens]; naproxen + UDP-glucuronate -> naproxen glucuronide + UDP [Homo sapiens, Canis lupus familiaris]; UDP-alpha-D-glucuronate + (S)-naproxen -> UDP + beta-D-glucuronosyl (S)-naproxen [Homo sapiens]; UDP-alpha-D-glucuronate + (S)-naproxen -> UDP + beta-D-glucuronosyl (S)-naproxen (product: low activity) [Canis lupus familiaris]; UDP-alpha-glucuronate + diclofenac -> UDP + beta-D-glucuronosyl-diclofenac [Homo sapiens]; UDP-glucuronate + 1-naphthol -> UDP + beta-D-glucuronosyl-(1-naphthol) [Homo sapiens, Canis lupus familiaris]; UDP-glucuronate + 4-ethylphenol -> UDP + beta-D-glucuronosyl-(4-ethylphenol) [Homo sapiens, Canis lupus familiaris]; UDP-glucuronate + 4-methylumbelliferone -> UDP + beta-D-glucuronosyl-(4-methylumbelliferone) [Homo sapiens, Canis lupus familiaris]; UDP-glucuronate + 4-nitrophenol -> UDP + beta-D-glucuronosyl-(4-nitrophenol) [Homo sapiens, Canis lupus familiaris]; UDP-glucuronate + androstane-3,17-diol -> UDP + beta-D-glucuronosyl-androstane-3,17-diol [Homo sapiens, Canis lupus familiaris]; UDP-glucuronate + codeine -> UDP + beta-D-glucuronosyl-codeine (low activity) [Homo sapiens]; UDP-glucuronate + eugenol -> UDP + beta-D-glucuronosyl-eugenol [Canis lupus familiaris]; UDP-glucuronate + eugenol -> UDP + beta-D-glucuronosyl-eugenol (high activity) [Homo sapiens]; UDP-glucuronate + gemfibrozil -> UDP + beta-D-glucuronosyl-gemfibrozil [Homo sapiens, Canis lupus familiaris]; UDP-glucuronate + hydromorphone -> UDP + beta-D-glucuronosyl-hydromorphone [Homo sapiens]; UDP-glucuronate + hyodeoxycholic acid -> UDP + beta-D-glucuronosyl-hyodeoxycholic acid (high activity) [Homo sapiens]; UDP-glucuronate + ibuprofen -> UDP + beta-D-glucuronosyl-ibuprofen [Homo sapiens]; UDP-glucuronate + ketoprofen -> UDP + beta-D-glucuronosyl-ketoprofen [Homo sapiens]; UDP-glucuronate + ketoprofen -> UDP + beta-D-glucuronosyl-ketoprofen (product: low activity) [Canis lupus familiaris]; UDP-glucuronate + lorazepam -> UDP + beta-D-glucuronosyl-lorazepam [Canis lupus familiaris]; UDP-glucuronate + morphine 3-glucuronide -> UDP + morphine 3,6-diglucuronide [Homo sapiens, Canis lupus familiaris]; UDP-glucuronate + valproic acid -> UDP + beta-D-glucuronosyl-valproic acid [Homo sapiens]
Metals and ions: Mg2+ [Homo sapiens, Canis lupus familiaris]
KM: kinetics [Homo sapiens, Canis lupus familiaris]; 0.013 mM for androstanediol (pH 7.4, 37°C) [Canis lupus familiaris]; 0.0175 mM for androstanediol (pH 7.4, 37°C) [Homo sapiens]; 0.0195 mM for gemfibrozil (pH 7.4, 37°C) [Homo sapiens]; 0.139 mM for gemfibrozil (pH 7.4, 37°C) [Canis lupus familiaris]; 0.22 mM for 1-naphthol (pH 7.4, 37°C) [Canis lupus familiaris]; 0.25 mM for naproxen (pH 7.4, 37°C) [Homo sapiens]; 0.265 mM for 1-naphthol (pH 7.4, 37°C) [Homo sapiens]; 0.48 mM for Ketoprofen (pH 7.4, 37°C) [Homo sapiens]; 0.58 mM for naproxen (pH 7.4, 37°C) [Canis lupus familiaris]; 1.15 mM for morphine 3-glucuronide (pH 7.4, 37°C) [Homo sapiens]; 1.425 mM for morphine 3-glucuronide (pH 7.4, 37°C) [Canis lupus familiaris]; 1.695 mM for Ketoprofen (pH 7.4, 37°C) [Canis lupus familiaris]
Specific activity: 0.000008 µmol/min/mg (microsomes, substrate codeine) [Homo sapiens]; 0.000009 µmol/min/mg (microsomes, substrate ketoprofen) [Canis lupus familiaris]; 0.000011 µmol/min/mg (microsomes, substrate naproxen) [Canis lupus familiaris]; 0.000013 µmol/min/mg (microsomes, substrate naproxen) [Homo sapiens]; 0.000028 µmol/min/mg (microsomes, substrate morphine 3-glucuronide) [Canis lupus familiaris]; 0.000032 µmol/min/mg (microsomes, substrate 4-nitrophenol) [Canis lupus familiaris]; 0.000037 µmol/min/mg (microsomes, substrate androstanediol) [Canis lupus familiaris]; 0.000058 µmol/min/mg (microsomes, substrates hydromorphone and morphine 3-glucuronide) [Homo sapiens]; 0.00006 µmol/min/mg (microsomes, substrate ketoprofen) [Homo sapiens]; 0.00006 µmol/min/mg (microsomes, substrate lorazepam) [Canis lupus familiaris]; 0.00007 µmol/min/mg (microsomes, substrate ethylphenol) [Canis lupus familiaris]; 0.00007 µmol/min/mg (microsomes, substrate gemfibrozil) [Canis lupus familiaris]; 0.000075 µmol/min/mg (microsomes, substrate 4-methylumbelliferone) [Canis lupus familiaris]; 0.00008 µmol/min/mg (microsomes, substrate 1-naphthol) [Canis lupus familiaris]; 0.000082 µmol/min/mg (microsomes, substrate eugenol) [Canis lupus familiaris]; 0.000102 µmol/min/mg (microsomes, substrate valproic acid) [Homo sapiens]; 0.000105 µmol/min/mg (microsomes, substrate ibuprofen) [Homo sapiens]; 0.0002 µmol/min/mg (microsomes, substrate ethylphenol) [Homo sapiens]; 0.000215 µmol/min/mg (microsomes, substrate 4-methylumbelliferone) [Homo sapiens]; 0.00022 µmol/min/mg (microsomes, substrate androstanediol) [Homo sapiens]; 0.00023 µmol/min/mg (microsomes, substrate 1-naphthol) [Homo sapiens]; 0.00027 µmol/min/mg (microsomes, substrate gemfibrozil) [Homo sapiens]; 0.00028 µmol/min/mg (microsomes, substrate diclofenac) [Homo sapiens]; 0.0004 µmol/min/mg (microsomes, substrate 4-nitrophenol) [Homo sapiens]; 0.00103 µmol/min/mg (microsomes, substrate eugenol) [Homo sapiens]; 0.00124 µmol/min/mg (microsomes, substrate hyodeoxycholic acid) [Homo sapiens]
Localisation: microsome [Homo sapiens, Canis lupus familiaris]
Source tissue: liver [Homo sapiens, Canis lupus familiaris]
pH optimum: 7.4 (assay at) [Homo sapiens, Canis lupus familiaris]
Temperature optimum: 37 °C (assay at) [Homo sapiens, Canis lupus familiaris]
Cloning: DNA and amino acid sequence determination and analysis, expression in chinese hamster lung fibroblast V79 cells, sequence comparison, phylogenetic analysis [Homo sapiens]; DNA and amino acid sequence determination and analysis, screening of dog cDNA library, expression in chinese hamster lung fibroblast V79 cells, sequence comparison, phylogenetic analysis [Canis lupus familiaris]
Names used: enzyme belongs to the 2B subfamily [Homo sapiens, Canis lupus familiaris]; UDP-glucuronosyltransferase [Homo sapiens, Canis lupus familiaris]; UGT [Homo sapiens, Canis lupus familiaris]; UGT2B31 [Canis lupus familiaris]; UGT2B7 [Homo sapiens]; uridine diphosphate glucuronosyltransferase [Homo sapiens, Canis lupus familiaris]

Stone, A.N.; MacKenzie, P.I.; Galetin, A.; Houston, B.J.; Miners, J.O. Isoform selectivity and kinetics of morphine 3- and 6-glucuronidation by human UDP-glucuronosyltransferases: Evidence for atypical glucuronidation kinetics by UGT2B7 (2003), Drug Metab. Dispos., 31, 1086-1089.
Organisms: Homo sapiens
Protein: several enzyme isoforms
Natural substrates and products: isozyme UGT2B7 is the major isozyme involved in metabolization of morphine in the liver
Substrates and products: UDP-glucuronate + 4-methylumbelliferone -> UDP + 4-methylumbelliferyl-beta-D-glucuronide (all isozymes, nonselective substrate); UDP-glucuronate + morphine -> UDP + morphine-3-beta-D-glucuronide (isozymes UGT1A1, UGT1A3, UGT1A6, UGT1A8, UGT1A9, UGT1A10, and UGT2B7); UDP-glucuronate + morphine -> UDP + morphine-6-beta-D-glucuronide (isozyme UGT2B7)
KM: kinetics; 0.42 mM for morphine (morphine 3-glucuronide formation, recombinant isozyme UGT2B7, pH 7.4, 37°C); 0.97 mM for morphine (morphine 6-glucuronide formation, recombinant isozyme UGT2B7, pH 7.4, 37°C); 2.6 mM for morphine (morphine 3-glucuronide formation, recombinant isozyme UGT1A8, pH 7.4, 37°C); 3.2 mM for morphine (morphine 3-glucuronide formation, recombinant isozyme UGT1A3, pH 7.4, 37°C); 12.6 mM for morphine (morphine 3-glucuronide formation, recombinant isozyme UGT1A10, pH 7.4, 37°C); 18 mM for morphine (morphine 3-glucuronide formation, recombinant isozyme UGT1A6, pH 7.4, 37°C); 18.7 mM for morphine (morphine 3-glucuronide formation, recombinant isozyme UGT1A1, pH 7.4, 37°C); 37.4 mM for morphine (morphine 3-glucuronide formation, recombinant isozyme UGT1A9, pH 7.4, 37°C)
Localisation: membrane; microsome
Source tissue: gastrointestinal tract (isozymes UGT1A1, UGT1A3, UGT1A6, UGT1A8, UGT1A9, UGT1A10, and UGT2B7); liver (isozymes UGT1A1, UGT1A3, UGT1A6, UGT1A9, and UGT2B7)
pH optimum: 7.4 (assay at)
Temperature optimum: 37 °C (assay at)
Cloning: stable expression of isozymes UGT1A1, UGT1A3, UGT1A6, UGT1A8, UGT1A9, UGT1A10, and UGT2B7 in HEK 293 cells, isozymes UGT2B4, UGT2B7, UGT2B10, and UGT2B15 are inactivated during cell lysis for microsome preparation
Purification: microsome preparation of HEK 293 cells expressing recombinant isozymes
Names used: enzymes belongs to the 2B subfamily; UDP-glucuronosyltransferase; UGT

Court, M.H.; Krishnaswamy, S.; Hao, Q.; Duan, S.X.; Patten, C.J.; Von Moltke, L.L.; Greenblatt, D.J. Evaluation of 3'-azido-3'-deoxythymidine, morphine, and codeine as probe substrates for UDP-glucuronosyltransferase 2B7 (UGT2B7) in human liver microsomes: specificity and influence of the UGT2B7*2 polymorphism (2003), Drug Metab. Dispos., 31, 1125-1133.
Organisms: Homo sapiens
Protein: several isozymes
Natural substrates and products: isozyme UGT2B7 is involved in glucuronidation of a wide array of clinically important drugs and endogenous compounds in humans
Substrates and products: the UGT2B7*2 polymorphism is not a determinant of glucuronodation specificity, substrate specificity by isozyme UGT2B7, overview; UDP-glucuronate + 3'-azido-3'-deoxythymidine -> UDP + 3'-azido-3'-deoxythymidine beta-D-glucuronide (isozymes UGT2B4, UGT2B7, and UGT2B17); UDP-glucuronate + codeine -> UDP + codeine beta-D-glucuronide (isozymes UGT2B4 and UGT2B7); UDP-glucuronate + morphine -> UDP + morphine-3-beta-D-glucuronide (isozyme UGT2B7, low activity with isozymes UGT1A3, UGT1A10, UGT2B4 and UGT1A9); UDP-glucuronate + morphine -> UDP + morphine-6-beta-D-glucuronide (isozymes UGT2B4 and UGT2B7, low activity with isozymes UGT1A1, and UGT1A3)
Metals and ions: Mg2+
KM: kinetics, different isozymes; 0.4 mM for codeine (isozyme UGT2B7, pH 7.5, 37°C); 0.63 mM for morphine (morphine 6-glucuronide formation, isozyme UGT2B7, pH 7.5, 37°C); 0.67 mM for morphine (morphine 3-glucuronide formation, isozyme UGT2B7, pH 7.5, 37°C); 0.77 mM for 3'-azido-3'-deoxythymidine (isozyme UGT2B7, pH 7.5, 37°C)
Specific activity: activities with morphine, codeine, and 3'-azido-3'-deoxythymidine of different isozymes
Localisation: microsome
Source tissue: liver
pH optimum: 7.5 (assay at)
Temperature optimum: 37 °C (assay at)
Names used: enzyme belongs to the 2B subfamily; UDP-glucuronosyltransferase; UDP-glucuronosyltransferase 2B7; UGT; UGT2B7

Krishnaswamy, S.; Duan, S.X.; Von Moltke, L.L.; Greenblatt, D.J.; Court, M.H. Validation of serotonin (5-hydroxtryptamine) as an in vitro substrate probe for human UDP-glucuronosyltransferase (UGT) 1A6 (2003), Drug Metab. Dispos., 31, 133-139.
Organisms: Homo sapiens
Protein: UGT1A6 (P19224)
Substrates and products: UDP-glucuronate + 4-nitrophenol -> UDP + 4-nitrophenyl beta-D-glucuronide (recombinant isozyme UGT1A6 from lymphoblasts or insect cells); UDP-glucuronate + serotonin -> UDP + serotonin beta-D-glucuronide (in vitro substrate, isozyme UGT1A6)
Metals and ions: Mg2+
KM: kinetics; 4.9 mM for serotonin (lung UGT1A6, pH 7.5, 37°C); 5.2-8.8 mM for serotonin (liver UGT1A6, pH 7.5, 37°C); 6.5 mM for serotonin (kidney UGT1A6, pH 7.5, 37°C); 12.4 mM for serotonin (intestine UGT1A6, pH 7.5, 37°C); 55.9 mM for serotonin (recombinant UGT1A6 from lymphoblasts or insect cells, pH 7.5, 37°C)
Specific activity: activity of isozyme UGT1A6 in microsomes of different tissues; 0.00077-0.033 µmol/min/mg (liver UGT1A6 of different individuals, microsomes); 0.0158 µmol/min/mg (recombinant UGT1A6 from lymphoblasts or insect cells, microsomes)
Localisation: microsome
Source tissue: intestine; kidney; liver; lung; tissue-specific serotonin glucuronidation activity
pH optimum: 7.5 (assay at)
Temperature optimum: 37 °C (assay at)
Names used: UDP-glucuronosyltransferase 1A6; UGT1A6

Jinno, H.; Saeki, M.; Tanaka-Kagawa, T.; Hanioka, N.; Saito, Y.; Ozawa, S.; Ando, M.; Shirao, K.; Minami, H.; Ohtsu, A.; Yoshida, T.; Saijo, N.; Sawada, J. Functional characterization of wild-type and variant (T202I and M59I) human UDP-glucuronosyltransferase 1A10 (2003), Drug Metab. Dispos., 31, 528-532.
Organisms: Homo sapiens
Protein: UGT1A10 (Q9HAW8) (isozyme UGT1A10; isozyme UGT1A10)
Substrates and products: UDP-glucuronate + 17beta-estradiol -> UDP + 17beta-estradiol 3-O-glucuronide; UDP-glucuronate + 7-hydroxy-4-trifluoromethylcoumarin -> UDP + 7-hydroxy-4-trifluoromethylcoumarin beta-D-glucuronide
Metals and ions: Mg2+
KM: 0.00192 mM for 17beta-estradiol (recombinant mutant M59I, pH 7.5, 37°C); 0.00233 mM for 17beta-estradiol (recombinant mutant T202I, pH 7.5, 37°C); 0.00234 mM for 17beta-estradiol (recombinant wild-type enzyme, pH 7.5, 37°C); 0.00418 mM for 7-hydroxy-4-trifluoromethylcoumarin (recombinant mutant M59I, pH 7.5, 37°C); 0.00491 mM for 7-hydroxy-4-trifluoromethylcoumarin (recombinant wild-type enzyme, pH 7.5, 37°C); 0.00537 mM for 7-hydroxy-4-trifluoromethylcoumarin (recombinant mutant T202I, pH 7.5, 37°C)
Localisation: membrane
Source tissue: stomach (isozyme UGT1A10)
Variants: M59I (mutation in isozyme UGT1A10, site-directed mutagenesis, activity similar to the wild-type enzyme); T202I (mutation in isozyme UGT1A10, site-directed mutagenesis, about 50% reduced activity compared to the wild-type enzyme)
pH optimum: 7.5 (assay at)
Temperature optimum: 37 °C (assay at)
Cloning: DNA and amino acid sequence determination and analyis of wild-type isozyme UGT1A10, expression of wild-type and mutant isozymes UGT1A10 in COS-1 cells
Names used: UDP-glucuronosyltransferase 1A10; UGT1A10

Watanabe, Y.; Nakajima, M.; Ohashi, N.; Kume, T.; Yokoi, T. Glucuronidation of etoposide in human liver microsomes is specifically catalyzed by UDP-glucuronosyltransferase 1A1 (2003), Drug Metab. Dispos., 31, 589-595.
Organisms: Homo sapiens
Protein: UGT1A1 (P22309)
Substrates and products: UDP-glucuronate + etoposide -> UDP + etoposide beta-D-glucuronide (isozyme UGT1A1 is specific for etoposide)
Metals and ions: Mg2+
Inhibitors (-): 4-nitrophenol (inhibits the etoposide glucuronosyltransferase activity in liver microsomes); beta-estradiol (completely inhibits the etoposide glucuronosyltransferase activity in liver microsomes at 0.5 mM); bilirubin (completely inhibits the etoposide glucuronosyltransferase activity in liver microsomes at 0.5 mM); imipramine (inhibits the etoposide glucuronosyltransferase activity in liver microsomes); morphine (inhibits the etoposide glucuronosyltransferase activity in liver microsomes)
KM: 0.44 mM for etoposide (liver microsomes, pH 7.4, 37°C); 0.5 mM for etoposide (recombinant isozyme UGT1A1, pH 7.4, 37°C)
Localisation: microsome
Source tissue: liver
pH optimum: 7.4 (assay at)
Temperature optimum: 37 °C (assay at)
Names used: UDP-glucuronosyltransferase; UDP-glucuronosyltransferase 1A1; UGT; UGT1A1

Soars, M.G.; Ring, B.J.; Wrighton, S.A. The effect of incubation conditions on the enzyme kinetics of UDP-glucuronosyltransferases (2003), Drug Metab. Dispos., 31, 762-767.
Organisms: Homo sapiens
Protein: isozymes UGT1A1, UGT1A6, UGT1A9, UGT2B7, and UGT2B15
Substrates and products: substrate specificities of different isozymes; UDP-glucuronate + 3,17-estradiol -> UDP + 17-estradiol 3-O-glucuronide (isozyme UGT1A1); UDP-glucuronate + 3,17-estradiol -> UDP + 3-estradiol 17-O-glucuronide (isozyme UGT1A1); UDP-glucuronate + androstane-3,17-diol -> UDP + androstane-3,17-diol 17-O-beta-D-glucuronide (isozyme UGT2B15); UDP-glucuronate + anthraflavic acid -> UDP + anthraflavic acid 2-glucuronide (isozyme UGT1A1); UDP-glucuronate + buprenorphine -> UDP + buprenorphine glucuronide (isozyme UGT1A1); UDP-glucuronate + ethinylestradiol -> UDP + ethinylestradiol glucuronide (isozyme UGT1A1); UDP-glucuronate + morphine -> UDP + morphine-3-beta-D-glucuronide (isozyme UGT1A1); UDP-glucuronate + morphine -> UDP + morphine-6-beta-D-glucuronide (isozyme UGT1A1); UDP-glucuronate + naphthol -> UDP + naphthol glucuronide (isozyme UGT1A6); UDP-glucuronate + propofol -> UDP + propofol beta-D-glucuronide (isozyme UGT1A9)
Metals and ions: Mg2+
Activators (+): alamethicin; Brij58; sonication activates; phosphate (activity in phosphate buffer is higher than in Tris/malate buffer containing 5 mM sucrose)
KM: kinetics, at different conditions with different activators and different substrates, microsomes or recombinant isozymes, overview
Specific activity: activity at different conditions with different activators and different substrates, microsomes or recombinant isozymes, overview
Localisation: microsome
Source tissue: liver
pH optimum: 7.1-7.4 (assay at)
Names used: UDP-glucuronosyltransferase; UGT

Uchaipichat, V.; Mackenzie, P.I.; Guo, X.H.; Gardner-Stephen, D.; Galentin, A.; Houston, B.; Miners, J.O. Human UDP-glucuronosyltransferases: isoform selectivity and kinetics of a 4-methylumbelliferone and 1-naphthol glucuronidation, effects of organic solvents, and inhibition by diclofenac and probenecid (2004), Drug Metab. Dispos., 32, 413-423.
Organisms: Homo sapiens
Protein: UGT1A9 (O60656), UGT2B7 (P16662), UGT1A1 (P22309), UGT1A4 (P22310), UGT1A3 (P35503), UGT2B15 (P54855), UGT1A7 (Q9HAW7), UGT1A10 (Q9HAW8), UGT1A8 (Q9HAW9) (isozyme UGT1A6; isozyme UGT2B17; UGT1A9 (O60656): isozyme UGT1A9; isozyme UGT1A9; UGT2B7 (P16662): isozyme UGT2B7; isozyme UGT2B7; UGT1A1 (P22309): isozyme UGT1A1; isozyme UGT1A1; UGT1A4 (P22310): isozyme UGT1A4; isozyme UGT1A4; UGT1A3 (P35503): isozyme UGT1A3; isozyme UGT1A3; UGT2B15 (P54855): isozyme UGT2B15; isozyme UGT2B15; UGT1A7 (Q9HAW7): isozyme UGT1A7; isozyme UGT1A7; UGT1A10 (Q9HAW8): isozyme UGT1A10; isozyme UGT1A10; UGT1A8 (Q9HAW9): isozyme UGT1A8; isozyme UGT1A8)
Substrates and products: UDP-glucuronate + 1-naphthol -> UDP + 1-naphthol beta-D-glucuronide (isozyme UGT1A1); UDP-glucuronate + 1-naphthol -> UDP + 1-naphthol beta-D-glucuronide (isozyme UGT1A10); UDP-glucuronate + 1-naphthol -> UDP + 1-naphthol beta-D-glucuronide (isozyme UGT1A3); UDP-glucuronate + 1-naphthol -> UDP + 1-naphthol beta-D-glucuronide (isozyme UGT1A6); UDP-glucuronate + 1-naphthol -> UDP + 1-naphthol beta-D-glucuronide (isozyme UGT1A7); UDP-glucuronate + 1-naphthol -> UDP + 1-naphthol beta-D-glucuronide (isozyme UGT1A8); UDP-glucuronate + 1-naphthol -> UDP + 1-naphthol beta-D-glucuronide (isozyme UGT1A9); UDP-glucuronate + 1-naphthol -> UDP + 1-naphthol beta-D-glucuronide (isozyme UGT2B7); UDP-glucuronate + 4-methylumbelliferone -> UDP + 4-methylumbelliferone beta-D-glucuronide (isozyme UGT1A1); UDP-glucuronate + 4-methylumbelliferone -> UDP + 4-methylumbelliferone beta-D-glucuronide (isozyme UGT1A10); UDP-glucuronate + 4-methylumbelliferone -> UDP + 4-methylumbelliferone beta-D-glucuronide (isozyme UGT1A3); UDP-glucuronate + 4-methylumbelliferone -> UDP + 4-methylumbelliferone beta-D-glucuronide (isozyme UGT1A6); UDP-glucuronate + 4-methylumbelliferone -> UDP + 4-methylumbelliferone beta-D-glucuronide (isozyme UGT1A7); UDP-glucuronate + 4-methylumbelliferone -> UDP + 4-methylumbelliferone beta-D-glucuronide (isozyme UGT1A8); UDP-glucuronate + 4-methylumbelliferone -> UDP + 4-methylumbelliferone beta-D-glucuronide (isozyme UGT1A9); UDP-glucuronate + 4-methylumbelliferone -> UDP + 4-methylumbelliferone beta-D-glucuronide (isozyme UGT2B15); UDP-glucuronate + 4-methylumbelliferone -> UDP + 4-methylumbelliferone beta-D-glucuronide (isozyme UGT2B17); UDP-glucuronate + 4-methylumbelliferone -> UDP + 4-methylumbelliferone beta-D-glucuronide (isozyme UGT2B7)
Metals and ions: Mg2+
Inhibitors (-): 1-naphthol (substrate inhibition; substrate inhibition; substrate inhibition; substrate inhibition; substrate inhibition; substrate inhibition; substrate inhibition; substrate inhibition; substrate inhibition; substrate inhibition); 4-Methylumbelliferone (substrate inhibition; substrate inhibition; substrate inhibition; substrate inhibition; substrate inhibition; substrate inhibition; substrate inhibition; substrate inhibition; substrate inhibition; substrate inhibition); acetone (30% and 40% inhibition of isozyme UGT2B15 at 1%, respectively; 30% and 40% inhibition of isozyme UGT2B17 at 1%, respectively); acetonitrile (50% inhibition of isozyme UGT2B15 at 1%); diclofenac; DMSO (50% inhibition of isozyme UGT2B17 at 0.5%); ethanol (50% inhibition of isozyme UGT2B17 at 1%); acetone, acetonitrile, dimethyl sulfoxide, ethanol, and methanol have only little inhibitory effect on the isozyme; acetone, acetonitrile, dimethyl sulfoxide, ethanol, and methanol have only little inhibitory effect on the isozyme, overview; acetone, acetonitrile, dimethyl sulfoxide, ethanol, and methanol have only little inhibitory effect on the isozyme, overview; acetone, acetonitrile, dimethyl sulfoxide, ethanol, and methanol have only little inhibitory effect on the isozyme, overview; acetone, acetonitrile, dimethyl sulfoxide, ethanol, and methanol have only little inhibitory effect on the isozyme, overview; acetone, acetonitrile, dimethyl sulfoxide, ethanol, and methanol have only little inhibitory effect on the isozyme, overview; acetone, acetonitrile, dimethyl sulfoxide, ethanol, and methanol have only little inhibitory effect on the isozyme, overview; acetone, acetonitrile, dimethyl sulfoxide, ethanol, and methanol have only little inhibitory effect on the isozyme, overview; acetone, acetonitrile, dimethyl sulfoxide, ethanol, and methanol have only little inhibitory effect on the isozyme, overview; acetone, acetonitrile, dimethyl sulfoxide, ethanol, and methanol have only little inhibitory effect on the isozyme, overview; probenecid
Ki: 0.23 mM for 4-Methylumbelliferone (isozyme UGT1A9, substrate inhibition, pH 7.4, 37°C); 0.33 mM for 4-Methylumbelliferone (isozyme UGT2B17, substrate inhibition, pH 7.4, 37°C); 1.16 mM for 4-Methylumbelliferone (isozyme UGT1A3, substrate inhibition, pH 7.4, 37°C); 1.26 mM for 4-Methylumbelliferone (isozyme UGT1A8, substrate inhibition, pH 7.4, 37°C); 1.74 mM for 4-Methylumbelliferone (isozyme UGT2B15, substrate inhibition, pH 7.4, 37°C)
KM: hyperbolic and sigmoidal kinetics for 4-methylumbelliferone and 1-naphthol for different isozymes, empirical and two-site models, overview; 0.008 mM for 4-Methylumbelliferone (isozyme UGT1A9, pH 7.4, 37°C); 0.009 mM for 4-Methylumbelliferone (isozyme UGT1A6, Michaelis-Menten kinetic, pH 7.4, 37°C); 0.014 mM for 4-Methylumbelliferone (isozyme UGT1A7, Michaelis-Menten kinetic, pH 7.4, 37°C); 0.031 mM for 4-Methylumbelliferone (isozyme UGT1A10, Michaelis-Menten kinetic, pH 7.4, 37°C); 0.113 mM for 4-Methylumbelliferone (isozyme UGT1A1, Michaelis-Menten kinetic, pH 7.4, 37°C); 0.253 mM for 4-Methylumbelliferone (isozyme UGT2B15, pH 7.4, 37°C); 0.335 mM for 4-Methylumbelliferone (isozyme UGT2B7, Hill equation, pH 7.4, 37°C); 0.73 mM for 4-Methylumbelliferone (isozyme UGT1A8, pH 7.4, 37°C); 1.159 mM for 4-Methylumbelliferone (isozyme UGT1A3, pH 7.4, 37°C); 4.204 mM for 4-Methylumbelliferone (isozyme UGT2B17, pH 7.4, 37°C)
pH optimum: 7.4 (assay at)
Temperature optimum: 37 °C (assay at)
Names used: UDP-glucuronosyltransferase; UGT

Krishnaswamy, S.; Hao, Q.; Von Moltke, L.L.; Greenblatt, D.J.; Court, M.H. Evaluation of 5-hydroxytryptophol and other endogenous serotonin (5-hydroxytryptamine) analogs as substrates for UDP-glucuronosyltransferase 1A6 (2004), Drug Metab. Dispos., 32, 862-869.
Organisms: Homo sapiens
Protein: UGT1A6 (P19224) (isozyme UGT1A6; isozymes UGT1A6 and UGT1A9)
Substrates and products: UDP-glucuronate + 5-hydroxytryptophol -> UDP + 5-hydroxytryptophol beta-D-glucuronide (isozymes UGT1A6 and UGT1A9, the latter shows over 20fold lower activity); UDP-glucuronate + 6-hydroxymelatonin -> UDP + 6-hydroxymelatonin beta-D-glucuronide; UDP-glucuronate + morphine 3-glucuronide -> UDP + ?; UDP-glucuronate + N-acetylserotonin -> UDP + N-acetylserotonin beta-D-glucuronide; UDP-glucuronate + serotonin -> UDP + serotonin beta-D-glucuronide
Metals and ions: Mg2+
Inhibitors (-): 5-hydroxytryptophol (competitive inhibition of serotonin glucuronidation)
Ki: 0.2 mM for 5-hydroxytryptophol (isozyme UGT1A6, pH 7.5, 37°C); 0.29 mM for 5-hydroxytryptophol (liver microsomes, pH 7.5, 37°C)
KM: 0.135 mM for 5-hydroxytryptophol (isozyme UGT1A6, pH 7.5, 37°C); 3.674 mM for 5-hydroxytryptophol (isozyme UGT1A9, pH 7.5, 37°C)
Specific activity: activity of diverse recombinant isozymes with the different substrates; 0.0016 µmol/min/mg (liver microsomes, substrate morphine 3-glucuronide); 0.0044 µmol/min/mg (liver microsomes, substrate serotonin); 0.0052 µmol/min/mg (liver microsomes, substrate N-acetylserotonin); 0.0072 µmol/min/mg (liver microsomes, substrate 6-hydroxymelatonin); 0.008-4 µmol/min/mg (liver microsomes, substrate 5-hydroxytryptophol)
Localisation: microsome
Source tissue: liver
pH optimum: 7.5 (assay at)
Temperature optimum: 37 °C (assay at)
Cloning: expression of diverse isozymes in a lymphoblast expression system, overview
Names used: UDP-glucuronosyltransferase 1A6; UGT1A6